Dithianon: biotransformation pathway (enviPath, EAWAG-SOIL)

The total average recovery of radioactivity ranged from 97.3 to 112.5% TAR for all sampling points. The total extractable radioactivity decreased steadily from an average 95.6% TAR at time 0 to about 4.9% TAR at 120 days. The non-extractable radioactivity in soils increased steadily up to 30 days to about average 73.4%, then dropped to about 51.8% at 120 days of incubation. The microbial biomass in the soil decreased from 30.1 mg carbon/100g (soil) at the beginning of the test to 9.8 mg carbon/100g (soil) at the end of the incubation period. Dithianon degraded rapidly in the soil system forming multiple metabolites and bound residues. The identities of parent and the minor metabolites were identified by HPLC co-chromatography with reference standards and/or by LC-MS/MS analyses. 14CO2 was the only major metabolite reached a average maximum value of approximately 43.8% TAR after 120 days of incubation. There were numerous minor transformation products observed, none of them exceeded 2.2% TAR at anytime during the experimental period. Some of the regions of interest (ROI) identified as ROI 1, ROI 4 (a and b), ROI 7 (a and b), ROI 8 (a and b), ROI 9 and ROI 10 (a and b) with 12C:14C isotopic cluster of 3:1. ROI 1 isolated at ~15 min was conducted with different chromatography system and LC-MS/MS condition due to its polarity and its low sensitivity and identified as phthalic acid at a maximum value of <0.1% TAR during experimental periods. The isolated peak at ~29 min (ROI 4) accounted for a maximum average value of 0.6% TAR during the experimental period, shows a mass chromatogram at 282 amu (ROI 4a) and 281 amu (ROI 4b). The isolated peak at ~41 min (ROI 7) accounted for a maximum average value of 1.9% TAR (ranged 1.6- 2.2% TAR), shows a mass chromatogram at 264 amu (ROI 7a) and 314 amu (ROI 7b). The isolated peak at ~42 min (ROI 8) accounted for a maximum average value of 0.9% TAR, shows a mass chromatogram at 659 amu (dimmer)(ROI 8a)(this metabolite matches with retention time of standard CL1017911) and 246 amu (ROI 8b). The isolated peak at ~47 min (ROI 9) is the synthesis impurity which is also detected in the dosing solution and accounted for a maximum average value of 0.9% TAR. It shows a mass chromatogram at 328 amu. The isolated peak at ~51 min (ROI 10) accounted for a maximum average value of 0.4% TAR during the experimental period, shows mass chromatogram at 303 amu (ROI 10a) and 376 amu (ROI 10b). From the bound residues, an additional 3.73 to 3.9% TAR was extracted by 0.5N NaOH solution from the 120 DAT samples. Most of the residual radioactivity was associated to the humin fraction of the soils after 91 and 120 days of incubation and is not expected to be bio-available. HPLC analyses of the fulvic acid fractions from the NaOH extracts of the 120 DAT samples showed more than 100 components and the biggest component accounted for 0.5% TAR. Dithianon was not detected in the NaOH extracts.

Transformation steps:
1. C1=CC2=C(C=C1)C(=O)C3=C(C2=O)SC(=C(C#N)S3)C#N => C1=CC2=C(C=C1)C(=O)C3=C(C2=O)SC4=C(C(=O)C5=C(C=CC=C5)C4=O)S3
2. C1=CC2=C(C=C1)C(=O)C3=C(C2=O)SC(=C(C#N)S3)C#N => C1=CC2=C(C=C1)C(=O)C3=C(C2=O)SC(=C(C(=O)N)S3)C#N; rule SMIRKS [#6:1]-[#6:2]#[#7:3]>>[#6:1]-[#6:2](=[#8])-[#7:3]([H])([H])
3. C1=CC2=C(C=C1)C(=O)C3=C(C2=O)SC(=C(C#N)S3)C#N => C1=CC2=C(C=C1)C(=O)C(=CC2=O)S/C(=C(/C#N)\O)/C#N.C1=CC2=C(C=C1)C(=O)C(=C(C2=O)O)S/C(=C/C#N)/C#N
4. C1=CC2=C(C=C1)C(=O)C3=C(C2=O)SC(=C(C#N)S3)C#N => C1=CC(=C(C=C1)O)C(=O)C2=C(C(=O)O)SC(=C(C#N)S2)C#N
5. C1=CC2=C(C=C1)C(=O)C3=C(C2=O)SC(=C(C#N)S3)C#N => C1=CC2=C(C=C1)C(=O)C3=C(C2=O)SC4=C(C#N)SN=C4S3
6. C1=CC2=C(C=C1)C(=O)C3=C(C2=O)SC(=C(C#N)S3)C#N => C1=CC2=C(C=C1)C(=O)C3=C(C(=C(C#N)N3)C#N)C2=O
7. C1=CC2=C(C=C1)C(=O)C3=C(C2=O)SC(=C(C(=O)N)S3)C#N => C1=CC2=C(C=C1)C(=O)C3=C(C(=C(C#N)S3)C(=O)N)C2=O
8. C1=CC2=C(C=C1)C(=O)C3=C(C2=O)SC(=C(C(=O)N)S3)C#N => C1=CC2=C(C=C1)C(=O)C3=C(C2=O)SC4=C(C(=O)NC4=O)S3
9. C1=CC2=C(C=C1)C(=O)C(=CC2=O)S/C(=C(/C#N)\O)/C#N.C1=CC2=C(C=C1)C(=O)C(=C(C2=O)O)S/C(=C/C#N)/C#N => 1,4-Naphthoquinone (C1=CC2=C(C=C1)C(=O)C=CC2=O)
10. C1=CC2=C(C=C1)C(=O)C(=CC2=O)S/C(=C(/C#N)\O)/C#N.C1=CC2=C(C=C1)C(=O)C(=C(C2=O)O)S/C(=C/C#N)/C#N => D8 (CL902198) (C1=CC2=C(C=C1)C(=O)C3=C(C(=C(C#N)S3)C#N)C2=O)
11. C1=CC2=C(C=C1)C(=O)C3=C(C(=C(C#N)N3)C#N)C2=O => C1=CC(=C(C=C1)CO)CO.C1=CC(=C(C=C1)C=O)C=O
12. C1=CC2=C(C=C1)C(=O)C3=C(C(=C(C#N)S3)C(=O)N)C2=O => C1=CC2=C(C=C1)C(=O)C(=CC2=O)SC(CC(=O)N)C(=O)N
13. C1=CC2=C(C=C1)C(=O)C3=C(C2=O)SC4=C(C(=O)NC4=O)S3 => C1=CC(=C(C=C1)CO)CO.C1=CC(=C(C=C1)C=O)C=O
14. 1,4-Naphthoquinone (C1=CC2=C(C=C1)C(=O)C=CC2=O) => Phthalic acid (C1=CC(=C(C=C1)C(=O)O)C(=O)O)
15. D8 (CL902198) (C1=CC2=C(C=C1)C(=O)C3=C(C(=C(C#N)S3)C#N)C2=O) => Phthalic acid (C1=CC(=C(C=C1)C(=O)O)C(=O)O)
16. C1=CC(=C(C=C1)CO)CO.C1=CC(=C(C=C1)C=O)C=O => CO2 (C(=O)=O)
17. C1=CC2=C(C=C1)C(=O)C(=CC2=O)SC(CC(=O)N)C(=O)N => C1=CC(=C(C=C1)CO)CO.C1=CC(=C(C=C1)C=O)C=O
18. Phthalic acid (C1=CC(=C(C=C1)C(=O)O)C(=O)O) => CO2 (C(=O)=O)